A KEGG ortholog group

Reactions catalysed
* ADP-glucose + Amylose <=> ADP + Amylose (R02421)

Pathways
* Starch and sucrose metabolism (map00500)
* Metabolic pathways (map01100)
* Biosynthesis of secondary metabolites (map01110)
* Biofilm formation - Escherichia coli (map02026)

Modules
* Trehalose biosynthesis, D-glucose-1P => trehalose (M00565)
* Glycogen biosynthesis, glucose-1P => glycogen/starch (M00854)

Functional classification
* KEGG Orthology (KO) > Brite Hierarchies > Protein families: metabolism > Glycosyltransferases
* Enzymes > 2. Transferases > 2.4  Glycosyltransferases > 2.4.1  Hexosyltransferases > 2.4.1.21  starch synthase (glycosyl-transferring)
* Glycosyltransferases > Polysaccharide > Storage polysaccharide

This ortholog is starch synthase.
KEGG ortholog K00703
Symbol: glgA
EC: 2.4.1.21

Genes in model organisms
* Arabidopsis thaliana (thale cress): SS3, SS2, SS4, SS1
* Escherichia coli K-12 MG1655: glgA
* Bacillus subtilis subsp. subtilis 168: glgA
* Oryza sativa japonica (Japanese rice): 4324654, SS2, 4337056, 4339426, ALK, SSII-1, 9268758, SS1
* Pseudomonas aeruginosa PAO1: PA2165
* Synechocystis sp. PCC 6803: glgA

Cross-references
* COG: COG0297
* GO: 0009011
* CAZy: GT5

References
* Ghosh P et al. Cloning, expression, and nucleotide sequence of glgC gene from an allosteric mutant of Escherichia coli B. Arch Biochem Biophys 296:122-8 (1992) PMID:1339262
